# 5-Aminoacenaphthene
KEGG compound C19319
Also called: 5-Acenaphthenamine

## Properties
- Formula: C12H11N
- Exact mass: 169.0891
- Mol weight: 169.2224

## Cross-references
- CAS: 4657-93-6
- PubChem: 124489991
- ChEBI: 82381
